Causal activity model. Organism: Danio rerio.

1. activity of asmt [mutant phenotype: PMID 40332753]
   is causally upstream of or within swimming behavior [mutant phenotype: PMID 40332753]

2. activity of asmt2 [mutant phenotype: PMID 40332753]
   is causally upstream of or within swimming behavior [mutant phenotype: PMID 40332753]

Gene products: asmt, asmt2

Model: Swimming behavior enabled by asmt and asmt2 Drer